RHEA:32559: gamma-terpinene synthase

Enzyme classification: EC 4.2.3.114, gamma-terpinene synthase
Equation: (2E)-geranyl diphosphate = gamma-terpinene + diphosphate
Left side:
- (2E)-geranyl diphosphate [geranyl diphosphate(3−)]: CHEBI:58057; formula C10H17O7P2, charge -3; SMILES CC(C)=CCC/C(C)=C/COP(=O)([O-])OP(=O)([O-])[O-]
Right side:
- gamma-terpinene [γ-terpinene]: CHEBI:10577; formula C10H16, charge 0; SMILES CC1=CCC(C(C)C)=CC1
- diphosphate [diphosphate(3−)]: CHEBI:33019; formula HO7P2, charge -3; SMILES O=P([O-])([O-])OP(=O)([O-])O
Reaction SMILES (left to right): CC(C)=CCC/C(C)=C/COP(=O)([O-])OP(=O)([O-])[O-]>>CC1=CCC(C(C)C)=CC1.O=P([O-])([O-])OP(=O)([O-])O
Status: approved, chemically balanced.
Gene Ontology function: GO:0102903 gamma-terpinene synthase activity
Cross-references: MetaCyc RXN-8547; KEGG R09969

Enzymes curated in Swiss-Prot (11 proteins, 9 organisms):
- Cannabis sativa (Hemp) (Marijuana): TPS33PK, Alpha-terpinene synthase TPS33PK, chloroplastic (A0A1V0QSF4; physiological direction left-to-right; experimental; PMID:28355238)
- Citrus limon (Lemon) (Citrus medica var. limon): Gamma-terpinene synthase, chloroplastic (Q8L5K4; experimental; PMID:12084056)
- Hedychium coronarium (White butterfly ginger-lily): TPS7, Monoterpene synthase 7, chloroplastic (W6HUT3; physiological direction left-to-right; experimental; PMID:25056927)
- Origanum vulgare (Wild marjoram): TPS2, Gamma-terpinene synthase, chloroplastic (E2E2P0; physiological direction left-to-right; experimental; PMID:20419468)
- Solanum habrochaites (Wild tomato) (Lycopersicon hirsutum): TPS17, Terpene synthase 17 (G8H5N0; physiological direction left-to-right; experimental; PMID:21818683)
- Solanum lycopersicum (Tomato) (Lycopersicon esculentum): TPS17, Terpene synthase 17 (G5CV52; physiological direction left-to-right; experimental; PMID:21818683)
- Thymus caespititius (Cretan thyme) (Origanum caespititium): TPS2, Gamma-terpinene synthase, chloroplastic (R4JGL8; physiological direction left-to-right; experimental; PMID:23624978); TPS2, Gamma-terpinene synthase, chloroplastic (R4JND9; physiological direction left-to-right; experimental; PMID:23624978); TPS2, Gamma-terpinene synthase, chloroplastic (R4JQT5; physiological direction left-to-right; experimental; PMID:23624978)
- Thymus vulgaris (Thyme): TPS1, Gamma-terpinene synthase 1 (A0A0M3Q1Q3; physiological direction left-to-right; experimental; PMID:26750479)
- Zea mays (Maize): TPS26, Alpha-terpineol synthase, chloroplastic (A0A1D6LTV0; physiological direction left-to-right; experimental; PMID:18218975)

Literature: PMID:12084056, PMID:15630174, PMID:20419468, PMID:9614092, PMID:8460944, PMID:1897973
